Source: MetaCyc pathway diagram

Processes:
1. NADPH + 1-chloro-4-nitrobenzene + H+ => NADP+ + H2O + 1-chloro-4-nitrosobenzene
2. NADPH + 1-chloro-4-nitrosobenzene + H+ => NADP+ + 1-chloro-4-hydroxylaminobenzene
3. 1-chloro-4-hydroxylaminobenzene => 2-amino-5-chlorophenol
   catalysed by: CnbB
4. 2-amino-5-chlorophenol + O2 => (2Z,4Z)-2-amino-5-chloro-6-oxohexa-2,4-dienoate + H+
   catalysed by: 2-aminophenol 1,6-dioxygenase (2-amino-5-chlorophenol 1,6-dioxygenase β subunit, 2-amino-5-chlorophenol 1,6-dioxygenase α subunit) (needs or is activated by 2-aminophenol)
5. H2O + (2Z,4Z)-2-amino-5-chloro-6-oxohexa-2,4-dienoate + NAD+ => NADH + (2Z,4Z)-2-amino-5-chlorohexa-2,4-dienedioate + 2 H+
   catalysed by: CnbD
6. H+ + (2Z,4Z)-2-amino-5-chlorohexa-2,4-dienedioate + H2O => ammonium + (2Z,4Z)-2-chloro-5-hydroxyhexa-2,4-dienedioate
   catalysed by: CnbZ
7. (2Z,4Z)-2-chloro-5-hydroxyhexa-2,4-dienedioate => (3E)-2-chloro-5-oxohex-3-enedioate
   catalysed by: CnbG
8. H+ + (3E)-2-chloro-5-oxohex-3-enedioate => CO2 + (3E)-5-chloro-2-oxopent-3-enoate
   catalysed by: CnbF
9. (3E)-5-chloro-2-oxopent-3-enoate + H2O => 5-chloro-4-hydroxy-2-oxopentanoate
   catalysed by: CnbE

Pathway name: 4-chloronitrobenzene degradation

Identifier: PWY-5645
